Pathway figure: Immunometabolic changes associated with DC maturation
Paper: Immunometabolism of Phagocytes During Mycobacterium tuberculosis Infection. Ranjeet Kumar, et al. Front Mol Biosci. 2019;6:105. PMC6803600, F2
Text mining of the figure suggests these Homo sapiens genes: TBK1, CD209, CD14, CD86, CD80, CD83, MTOR, IL1B, NOS2

Caption: Immunometabolic changes associated with DC maturation. Immature DCs produce no or meager amount pro-inflammatory cytokines. These DCs have elevated oxidative phosphorylation (OXPHOS), fatty acid (FA) metabolism and mitochondrial biogenesis while dampening FA synthesis and glycolysis. Mtb infection activates ATK, TBK-1, and hexokinase-2 signaling pathways and induces DC maturation. The mature DCs express higher levels of major histocompatibility complex II (MHC-II) and co-stimulatory molecules (CD80, CD83, CD86). These DCs up-regulate molecules involved in mTOR and HIF-1α signaling pathways, elevate glycolysis, fatty acid synthesis and pentose phosphate pathway (PPP), and dampens OXPHOS. Mature DCs also produce significant amount pro-inflammatory cytokines such as IL-6, TNF-α, IL-1β.
